serC regulon
Hyphomonas neptunium ATCC 15444, RegPrecise 3

Biological process: Serine biosynthesis
Regulator family: RF00517
Regulog: serC - Rhodobacterales
Regulator type: RNA regulatory element
Size: 1 genes in 1 operons
Method: comparative genomics reconstruction; positions are relative to the first gene's start codon

Regulated operons:
Operon serC
  Element: GCGGCGGGCCAGGCG... at -61 (score 45.8)
  serC (HNE_3128): Phosphoserine aminotransferase (EC 2.6.1.52)
